Trelagliptin succinate (JAN/USAN)
KEGG drug D10179
Also called: Zafatek (TN)

Properties
- Formula: C18H20FN5O2. C4H6O4
- Exact mass: 475.1867
- Mol weight: 475.47

Efficacy
- Antidiabetic, Dipeptidyl peptidase-4 (DPP-4) inhibitor

Diseases
- Type 2 diabetes mellitus

Targets
- DPP4 (CD26)

Pathways of the targets
- Protein digestion and absorption (hsa04974)

Metabolism
- Enzyme: CYP2D6

Class
- Antidiabetic agent
- DG02044  Hypoglycemic agent
- DG01601  DPP-4 inhibitor
- Metabolizing enzyme substrate
- DG01644  CYP2D6 substrate

Classification
- Therapeutic category of drugs in Japan > 3  Agents affecting metabolism > 39  Other agents affecting metabolism > 396  Antidiabetic agents > 3969  Others
- Drug groups > Antidiabetic agent > DG02044  Hypoglycemic agent > DG01601  DPP-4 inhibitor > DG01284  Trelagliptin
- Drug groups > Metabolizing enzyme substrate > DG01644  CYP2D6 substrate > DG01284  Trelagliptin
- Drug classes > Antidiabetic agent > DG01601  DPP-4 inhibitor
- Drug classes > Antidiabetic agent > DG02044  Hypoglycemic agent
- Target-based classification of drugs > Peptidases and inhibitors > Serine peptidases > Prolyl oligopeptidase family > DPP4 (CD26)
- New drug approvals in Japan [br08318.html] > Drugs with new active ingredients
- New drug approvals in the USA, Europe and Japan [br08328.html] > Approval dates by FDA, EMA and PMDA
- Drug metabolizing enzymes and transporters [br08309.html] > Drug metabolizing enzymes

Comment
- Treatment of type 2 diabetes
- Therapeutic category: 3969
- Chemical structure group: DG01284
- Product (DG01284): D10179<JP>

Cross-references
- CAS: 1029877-94-8
- PubChem: 135626897
- LigandBox: D10179
